Protein glycosylation in Rhinolophus ferrumequinum (Greater horseshoe bat)

Class: Protein modification

Member: Dolichyldiphosphatase 1, gene DOLPP1, UniProt B2KI79, EC 3.6.1.43
  a di-trans,poly-cis-dolichyl diphosphate + H2O = a di-trans,poly-cis-dolichyl phosphate + phosphate + H(+) [RHEA:14385]
  Location: Endoplasmic reticulum membrane; Multi-pass membrane protein
  Function: Required for efficient N-glycosylation. Necessary for maintaining optimal levels of dolichol-linked oligosaccharides. Hydrolyzes dolichyl pyrophosphate at a very high rate and dolichyl monophosphate at a much lower rate. Does not act on phosphatidate (By similarity).
